L-lysine degradation III (MetaCyc pathway; reactions matched in BKMS-react)

- beta-alanine—2-oxoglutarate transaminase (EC 2.6.1.120); 4-aminobutyrate-2-oxoglutarate transaminase (EC 2.6.1.19) [Homo sapiens ABAT; Mus musculus Abat; Saccharomyces cerevisiae S288C UGA1; Escherichia coli K-12 gabT, puuE; Bacillus subtilis subsp. subtilis str. 168 gabT]; alanine transaminase (EC 2.6.1.2) [Homo sapiens GPT, GPT2; Mus musculus Gpt, Gpt2; Saccharomyces cerevisiae S288C ALT1; Escherichia coli K-12 alaA, alaC; Arabidopsis thaliana ALAAT1, ALAAT2, GGAT1, GGAT2]; 5-aminovalerate transaminase (EC 2.6.1.48) [Escherichia coli K-12 gabT]: 5-aminopentanoate + 2-oxoglutarate = 5-oxopentanoate + L-glutamate
   note: natural substrates
   ids: KEGG R02274; MetaCyc VAGL-RXN; BRENDA BR47695
-  (EC 2.6.1); L-lysine 6-transaminase (EC 2.6.1.36); N6-acetyl-beta-lysine transaminase (EC 2.6.1.65); 2-aminohexanoate transaminase (EC 2.6.1.67): 6-N-acetyl-L-lysine + 2-oxoglutarate = 6-(N-acetylamino)-2-oxohexanoate + L-glutamate
   note: natural substrates
   ids: KEGG R04029; MetaCyc ACETCAPR-RXN; BRENDA BS354063
- acetyl-CoA:lysine N6-acetyltransferase (EC 2.3.1.306): acetyl-CoA + L-lysine = CoA + N6-acetyl-L-lysine
   note: natural substrates
   ids: KEGG R00454; MetaCyc LYSACET-RXN; BRENDA BR53356
-  (EC 3.5.1); 4-acetamidobutyrate deacetylase (EC 3.5.1.63): 5-acetamidopentanoate + H2O = acetate + 5-aminopentanoate
   note: natural substrates
   ids: KEGG R02276; MetaCyc AMVAL-RXN; BRENDA BS189973
-  (EC 1.2.4);  (EC 1.1.1): 5-Acetamidopentanoate + NADH + H+ + CO2 <=> 6-Acetamido-2-oxohexanoate + NAD+ + H2O
   note: oxidoreduction; natural substrates
   ids: KEGG R04142; MetaCyc KETAMID-RXN
-  (EC 1.2.1); glutarate-semialdehyde dehydrogenase (EC 1.2.1.20): 5-oxopentanoate + NADP+ + H2O = glutarate + NADPH + H+
   note: natural substrates
   ids: MetaCyc RXN-8182; BRENDA BR29392
Gene names in square brackets are Swiss-Prot proteins with that EC number.